Predicted human protein complexes, hu.MAP 2.0, confidence level 5 of 5 (1 is the highest)

Complex 06667: HMG20B, PHF21A, SFMBT1, HMG20A, RCOR1, PHF14, BMP10, RCOR3, RCOR2, TCF20, ECE2, GSE1, RAI1
Complex 06671: HSD17B12, RARS2, TFB2M, DPM1, BDH1, AASS, GFM2
Complex 06676: KCNG4, CST1, CST4, CTSH
Complex 06682: PCID2, XRCC6, PAXX, WRN
Complex 06703: ZNF565, ZNF75A, ZNF567, ZFP90, ZNF71, ZFP2
Complex 06704: SERPINE1, UTP14A, DHX15, EGLN1, HMGB2, GIPC1, EML2, APIP, ERH
Complex 06705: VCPKMT, UBXN6
Complex 06710: MYH7B, HADHA
Complex 06711: PNPLA2, ALOX5, LIMK1, MIIP, RUNDC1
Complex 06714: KLHL15, HSPA1B, ASAP1, ASAP3, CER1, CD96, LDB3
Complex 06715: ARFIP2, ARFIP1, COASY
Complex 06716: CYP2B6, STK39, RELT, CRAT
Complex 06720: GOLIM4, ZFPL1, SYNE4, FZD6
Complex 06724: FAM156A;FAM156B, CCDC191, EFCAB11, MCM3AP, DNAAF4, TWIST1, FBXO16, SGSM2, SGSM1, CETN1, PKN2, SFI1, POC5
Complex 06727: GNA13, GNA11, MTHFR, GNA12, GNAT2, GNAZ, GNG3, GNB4, GNAQ
Complex 06736: NFATC4, NFATC1, PPP3R1, PPP3CB, PPP3CC, PPP3CA, RCAN2, RCAN1, RCAN3, SIK3
Complex 06737: MAD2L1BP, MAD2L1, CAMK1, NTF3, EMD
Complex 06738: PPP1R13L, CCDC85B, C2orf74, PPP1R18, PPP1R37, PPP1R9A, PPP1R11, CCDC85C, ZFYVE16, EIF2AK4, PPP1R9B, PPP1R3B, PPP1R3D, ZFYVE9, PPP1CA, ADISSP, CSRNP1, CSRNP2, PPP1CC, KIF18A, LRRC1, PLCL2, TANC2, HOMEZ, MKI67, ERBIN, SCRIB, SHOC2, PEAK1, KANK3, CNST, RIF1
Complex 06744: PTBP3, PYGO2
Complex 06745: ADAMTS4, CCDC33, CENPF
Complex 06747: GPR107, UQCC4, COX20
Complex 06748: PPP1R15A, PLEKHA1, MINK1
Complex 06752: CPNE2, EBF3, NEK3, HIP1
Complex 06754: CASP8AP2, ZNF512B, GATAD2A, SMARCA5, PHF20L1, SMARCA1, CDK2AP1, PPP4R3A, GATAD2B, BCL11A, ZNF521, CCDC71, MBD3L1, TRERF1, PWWP2A, ZNF219, VPS13D, BAHCC1, ZNF423, ZMYM2, RBBP4, BEND7, RBBP7, SHPRH, HDAC1, HDAC2, H3-5, CHD3, MBD3, CHD5, BPTF, MTA1, CHD4, MTA3, MBD2, MDC1, MTA2
Complex 06757: PDCD11, CEBPZ, MAK16, NOC2L
Complex 06758: PDCD11, DDX51, WDR89, NOL8, URB1, URB2
Complex 06760: HECTD3, ZZEF1, YJU2B, KDM8
Complex 06761: ZNF564, VANGL2, GPR156, VANGL1, PHTF1, PLD1, TIFA
Complex 06766: UTP14C, PNO1, NOB1, FEN1
Complex 06768: POFUT2, HSPA14, OTUD6B, FKBP3, NFAM1, OTUB1, MCTS1, PRC1, DENR
Complex 06774: MLXIPL, MLXIP, MLX
Complex 06778: STEAP3, TMEFF1
Complex 06782: KLHL12, NUDCD2, EWSR1, DDX3Y, PKN1
Complex 06786: RPS6KC1, DENND6A, ZNF263, USP54, VPS39, CEP89
Complex 06789: FAM193A, PELI1, TP73, MDM4, MDM2
Complex 06796: LYPLA1, NME1, CTSO, CA2
Complex 06798: HSD17B12, SLC25A4, SLC25A6, TMEM109, SLC25A3, ATP5MG, ATAD3B, ATAD3A, UQCRC2, MTCH2, HADHB, VDAC1, CISD2, VDAC3, TMCO1, CISD1, VDAC2, RIC3, SSR4, SSR2, PHB1, DPM1, CLGN, IPO5, HM13, LCOR, TSPO, PHB2
Complex 06805: KLHL14, KLHL26, FBXL17, KLHL28, KCTD21, IPP
Complex 06806: KIFC1, PNISR
Complex 06810: PRDX3, MTRR, PUS7, GCK